Curated chemical-gene interactions, Comparative Toxicogenomics Database
Organism: Rattus norvegicus

The compound results in decreased expression of mRNA:
- Apoa1, Rxra, Soat2 (PMID 20173315)

The compound results in increased activity of protein:
- Cyp27a1 (PMID 20173315)

Compound: Elements, Radioactive (MeSH D004603)
